Pathway figure: Quantitative Proteomics Identifies Activation of Hallmark Pathways of Cancer in Patient Melanoma
Paper: Quantitative Proteomics Identifies Activation of Hallmark Pathways of Cancer in Patient Melanoma. Stephanie D. Byrum, et al. J Proteomics Bioinform. ;6(3):043-050. PMC3748992, F5
Possible Homo sapiens genes, matched automatically to the figure's text: FN1, RAC3, GNG12, GNA12, MSN, MITF, TYRP1, DCT, CALML3

Caption: The major pathways that are mis-regulated in benign nevi, primary melanoma, and metastatic melanoma and their associated proteins are shown as a pathway map modified from the multiple KEGG pathways. The pathway map highlights proteins up-regulated in benign nevi in blue, primary melanoma in green, and metastatic melanoma in red.
